Reaction: H2O + Acetyl-Thr-Ser-Thr-Lys-Leu-Gln-7-amino-4-carbamoyl-coumarin <-> Acetyl-Thr-Ser-Thr-Lys-Leu-Gln + 7-Amino-4-carbamoyl-coumarin (SABIO-RK)

SARS coronavirus: SARS coronavirus main proteinase (EC 3.4.22.69), 1a (P0C6U8), rep (P0C6X7). Source: Substrate specificity profiling and identification of a new class of inhibitor for the major protease of the SARS coronavirus (PMID 17605471).
  - Acetyl-Thr-Ser-Thr-Lys-Leu-Gln-7-amino-4-carbamoyl-coumarin + H2O => Acetyl-Thr-Ser-Thr-Lys-Leu-Gln + 7-Amino-4-carbamoyl-coumarin; inhibited by Benzyl ((S)-1-(((S)-1-((R)-oxiran-2-yl)-1-oxo-3-phenylpropan-2-yl)amino)-1-oxo-3-phenylpropan-2-yl)carbamate
  - Acetyl-Thr-Ser-Thr-Lys-Leu-Gln-7-amino-4-carbamoyl-coumarin + H2O => Acetyl-Thr-Ser-Thr-Lys-Leu-Gln + 7-Amino-4-carbamoyl-coumarin; inhibited by Benzyl ((S)-1-(((S)-1-((R)-oxiran-2-yl)-1-oxopropan-2-yl)amino)-1-oxo-3-phenylpropan-2-yl)carbamate; rate law Competitive inhibition; recombinant; concentration(unknown compound) 3.5e-08 to 3.5e-07 M, concentration(Acetyl-Thr-Ser-Thr-Lys-Leu-Gln-7-amino-4-carbamoyl-coumarin) 0.0001 M, kinact 0.004 ± 0.0003 s^-1, kinact/Ki(Benzyl ((S)-1-(((S)-1-((R)-oxiran-2-yl)-1-oxopropan-2-yl)amino)-1-oxo-3-phenylpropan-2-yl)carbamate) 2000 M^-1 s^-1, concentration(Benzyl ((S)-1-(((S)-1-((R)-oxiran-2-yl)-1-oxopropan-2-yl)amino)-1-oxo-3-phenylpropan-2-yl)carbamate) 1e-07 to 0.0001 M, Ki(Benzyl ((S)-1-(((S)-1-((R)-oxiran-2-yl)-1-oxopropan-2-yl)amino)-1-oxo-3-phenylpropan-2-yl)carbamate) 2.2e-06 ± 2e-07 M
SARS coronavirus: SARS coronavirus main proteinase (EC 3.4.22.69), rep (P0C6X7), 1a (P0C6U8). Source: Substrate specificity profiling and identification of a new class of inhibitor for the major protease of the SARS coronavirus (PMID 17605471).
  - H2O + Acetyl-Thr-Ser-Thr-Lys-Leu-Gln-7-amino-4-carbamoyl-coumarin => 7-Amino-4-carbamoyl-coumarin + Acetyl-Thr-Ser-Thr-Lys-Leu-Gln; inhibited by Benzyl ((S)-1-(((S)-1-((S)-oxiran-2-yl)-1-oxopropan-2-yl)amino)-1-oxo-3-phenylpropan-2-yl)carbamate
  - Acetyl-Thr-Ser-Thr-Lys-Leu-Gln-7-amino-4-carbamoyl-coumarin + H2O => 7-Amino-4-carbamoyl-coumarin + Acetyl-Thr-Ser-Thr-Lys-Leu-Gln; inhibited by Benzyl ((S)-1-(((S)-1-((S)-oxiran-2-yl)-1-oxo-4-phenylbutan-2-yl)amino)-1-oxo-3-phenylpropan-2-yl)carbamate
  - H2O + Acetyl-Thr-Ser-Thr-Lys-Leu-Gln-7-amino-4-carbamoyl-coumarin => Acetyl-Thr-Ser-Thr-Lys-Leu-Gln + 7-Amino-4-carbamoyl-coumarin; inhibited by Benzyl ((S)-1-(((S)-1-((R)-oxiran-2-yl)-1-oxo-4-phenylbutan-2-yl)amino)-1-oxo-3-phenylpropan-2-yl)carbamate
  - H2O + Acetyl-Thr-Ser-Thr-Lys-Leu-Gln-7-amino-4-carbamoyl-coumarin => Acetyl-Thr-Ser-Thr-Lys-Leu-Gln + 7-Amino-4-carbamoyl-coumarin; inhibited by Benzyl ((S)-4-methyl-1-(((S)-4-methyl-1-((R)-oxiran-2-yl)-1-oxopentan-2-yl)amino)-1-oxopentan-2-yl)carbamate
  - H2O + Acetyl-Thr-Ser-Thr-Lys-Leu-Gln-7-amino-4-carbamoyl-coumarin => Acetyl-Thr-Ser-Thr-Lys-Leu-Gln + 7-Amino-4-carbamoyl-coumarin; inhibited by Benzyl ((S)-4-methyl-1-(((S)-1-((R)-oxiran-2-yl)-1-oxopropan-2-yl)amino)-1-oxopentan-2-yl)carbamate
  - H2O + Acetyl-Thr-Ser-Thr-Lys-Leu-Gln-7-amino-4-carbamoyl-coumarin => 7-Amino-4-carbamoyl-coumarin + Acetyl-Thr-Ser-Thr-Lys-Leu-Gln; inhibited by Benzyl ((2S)-3-methyl-1-(((2S)-1-((1-((R)-oxiran-2-yl)-1-oxopropan-2-yl)amino)-1-oxo-3-phenylpropan-2-yl)amino)-1-oxobutan-2-yl)carbamate